# Pindolol Action Pathway (Old) (PW126020)

Organism: Homo sapiens
Category: Drug Action

## Description
Pindolol is a non-selective beta blocker. It can be administered orally, where it passes through hepatic portal circulation, and enters the bloodstream and travels to act on cardiomyocytes. In bronchial and vascular smooth muscle, pindolol can compete with epinephrine for beta-2 adrenergic receptors. By competing with catecholamines for adrenergic receptors, it inhibits sympathetic stimulation of the heart. The reduction of neurotransmitters binding to beta receptor proteins in the heart inhibits adenylate cyclase type 1. Because adenylate cyclase type 1 typically activates cAMP synthesis, which in turn activates PKA production, which then activates SRC and nitric oxide synthase, its inhibition causes the inhibition of cAMP, PKA, SRC and nitric oxide synthase signaling. Following this chain of reactions, we see that the inhibition of nitric oxide synthase reduces nitric oxide production outside the cell which results in vasoconstriction. On a different end of this reaction chain, the inhibition of SRC in essence causes the activation of Caspase 3 and Caspase 9. This Caspase cascade leads to cell apoptosis. The net result of all these reactions is a decreased sympathetic effect on cardiac cells, causing the heart rate to slow and arterial blood pressure to lower; thus, pindolol administration and binding reduces resting heart rate, cardiac output, afterload, blood pressure and orthostatic hypotension. By prolonging diastolic time, it can prevent re-infarction. One potentially less than desirable effect of non-selective beta blockers like pindolol is the bronchoconstrictive effect exerted by antagonizing beta-2 adrenergic receptors in the lungs. Clinically, it is used to increase atrioventricular block to treat supraventricular dysrhythmias. Pindolol also reduce sympathetic activity and is used to treat hypertension, angina, migraine headaches, and hypertrophic subaortic stenosis.

## Proteins
Tropomyosin alpha-1 chain (TPM1, P09493); Tropomyosin beta chain (TPM2, P07951); Beta-1 adrenergic receptor (ADRB1, P08588); Ryanodine receptor 2 (RYR2, Q92736); cAMP-dependent protein kinase type I-alpha regulatory subunit (PRKAR1A, P10644); Sodium/calcium exchanger 1 (SLC8A1, P32418); Sarcoplasmic/endoplasmic reticulum calcium ATPase 2 (ATP2A2, P16615); cAMP-dependent protein kinase catalytic subunit alpha (PRKACA, P17612)

## Compounds and other labels in the diagram
Activation; Adenosine diphosphate; Adenosine triphosphate; Calcium; Epinephrine; Phosphate; Pindolol; Propranolol; Sodium; Troponin; Water

## References
PMID 6125094, PMID 6133267, PMID 29126136